# S15 regulon

Organism: Haemophilus ducreyi 35000HP
Source: RegPrecise 3
Regulator type: RNA regulatory element
Size: 1 genes in 1 operons
Method: comparative genomics reconstruction; positions are relative to the first gene's start codon

Regulated operons:
- rpsO. Element: GTCATAGCTGAGTTA... at -63 (score 85.1). Genes: rpsO (HD1738): SSU ribosomal protein S15p (S13e).

Biological process: Ribosome biogenesis
Regulator family: RF00114
Regulog: S15 - Pasteurellales
